cloxyquin
Homo sapiens, Comparative Toxicogenomics Database, MeSH C519493

Effects on cell and tissue processes:
- cloxyquin promotes the reaction [Temozolomide results in increased cell death], in Skin, Cell Line, Tumor (PMID 19435820)
